RNASE-E-PROCESSING-PRODUCT-MRNA (cpd28045) in ModelSEED biochemistry

Synonyms: RNase E processing product mRNA

MetaCyc RNASE-E-PROCESSING-PRODUCT-MRNA

Formed in:
- RNASE-E-MRNA-PROCESSING-SUBSTRATE <=> RNASE-E-PROCESSING-PRODUCT-MRNA + ssRNAs (rxn26416, EC 3.1.26.12)
- H2O + RNASE-E-MRNA-PROCESSING-SUBSTRATE <=> RNASE-E-PROCESSING-PRODUCT-MRNA + mRNA-Fragments (rxn40631, EC 3.1.26.12)